# SLC6A4
Type: protein
Organism: Homo sapiens
Identifier: P31645
Protein name: Sodium-dependent serotonin transporter

Curated causal relations that act on it:
- PRKG1 (cGMP-dependent protein kinase 1) up-regulates SLC6A4 by phosphorylation at Thr276 (SIWKGVKtSGKVVWV).
  Evidence (PMID 17913921; Homo sapiens, HeLa cell): These results are consistent with the hypothesis that pkg phosphorylates hsert at thr-276 and increases its activity by modifying the substrate permeation pathway formed, in part, by tm5.
- SRC (Proto-oncogene tyrosine-protein kinase Src) stabilizes SLC6A4 by phosphorylation at Tyr142 (MELALGQyHRNGCIS), Tyr47 (SGQISNGySAVPSPG).
  Evidence (PMID 21992875; Rattus norvegicus, blood platelet): We found that 1) SERT exists in a tyrosine-phosphorylated form, 2) inhibition of tyrosine kinase(s) reduces SERT expression levels by facilitating SERT protein degradation, 3) Src-kinase activity up-regulates SERT protein expression with a concomitant increase in 5-HT uptake and tyrosine phosphorylation, and 4) mutation of Tyr47 or Tyr142 abolishes src-induced increases in transport function and phosphorylation of SERT.
- TBK1 (Serine/threonine-protein kinase TBK1) up-regulates the activity of SLC6A4 by phosphorylation at Ser13 (LNSQKQLsACEDGED).
  Evidence (PMID 32757223; Homo sapiens): Taken together, our data suggest that TBK1 expression promotes the general cellular clearance mechanism of soluble HTT and prevents its accumulation and aggregation by enhancing autophagy. This confirmed that TBK1 phosphorylated endogenous HTT at S13 (Fig XREF_FIG G and H).
- (S)-duloxetine (chemical) down-regulates the activity of SLC6A4 by chemical inhibition.
  Evidence (PMID 18387300; in vitro): Selective inhibition of serotonin (5-HT) and noradrenaline (NA) reuptake (SNRI) has been shown to be an attractive dual pharmacology approach for the treatment of a number of diseases.1,2 For example, dual 5- HT/NA reuptake inhibitor duloxetine (1) has shown clinical efficacy in the treatment of depression, pain, and urinary incontinence.
- 1-[3-(dimethylamino)propyl]-1-(4-fluorophenyl)-1,3-dihydro-2-benzofuran-5-carbonitrile (chemical) down-regulates the activity of SLC6A4 by chemical inhibition.
  Evidence (PMID 18487050; Homo sapiens): For [3H]paroxetine, [3H]citalopram, [3H]nisoxetine, and [3H]WIN35,428 the following KD values were obtained on the human monoamine transporters hSERT, hNET, and hDAT by homologous competition experiments: 0.69 nM [3H]paroxetine, 4.46 nM [3H]citalopram, 6.77 nM [3H]nisoxetine, and 24.1 [3H]WIN35,428.
- 2-[[5-methoxy-1-[4-(trifluoromethyl)phenyl]pentylidene]amino]oxyethanamine (chemical) down-regulates the activity of SLC6A4 by chemical inhibition.
  Evidence (PMID 9537821; Homo sapiens, HEK-293 cell): Among the antidepressants that we tested, paroxetine, which is a serotonin selective re-uptake inhibitor based on animal data, was the most potent for the human serotonin transporter with a KD=0.13±0.01 nM. Some tricyclic antidepressants (clomipramine, imipramine and amitriptyline), as well as some other antidepressants (sertraline, fluoxetine, citalopram and fluvoxamine) and some of their metabolites (norfluoxetine, desmethylsertraline and desmethylcitalopram) were also very potent at the human serotonin transporter.
- Norzotepine (chemical) down-regulates the activity of SLC6A4 by chemical inhibition.
  Evidence (PMID 20223878; Homo sapiens, HEK-293 cell): These results collectively demonstrate that norZTP exerts more potent inhibitory action than ZTP on norepinephrine transporters both in vitro and in vivo, presumably accounting for its antidepressant-like effect and low EPS propensity.
- Phenelzine (chemical) down-regulates the activity of SLC6A4 by chemical inhibition.
  Evidence (PMID 9537821; Homo sapiens, HEK-293 cell): Among the antidepressants that we tested, paroxetine, which is a serotonin selective re-uptake inhibitor based on animal data, was the most potent for the human serotonin transporter with a KD=0.13±0.01 nM. Some tricyclic antidepressants (clomipramine, imipramine and amitriptyline), as well as some other antidepressants (sertraline, fluoxetine, citalopram and fluvoxamine) and some of their metabolites (norfluoxetine, desmethylsertraline and desmethylcitalopram) were also very potent at the human serotonin transporter.
- atomoxetine (chemical) down-regulates the activity of SLC6A4 by chemical inhibition.
  Evidence (PMID 9871604; in vitro): The gamma-amino alcohol/ether unit contained in venlafaxine, 2 fluoxetine, 3 and tomoxetine 3 has been prepared by a sequence of nitrile aldol reaction and nitrile reduction. Equilibrium dissociation constants KD for binding of (_+)-2 and (_+)-3 to hSERT, hNET, and hDAT are given in Table 2.
- clomipramine (chemical) down-regulates the activity of SLC6A4 by chemical inhibition.
  Evidence (PMID 9537821; Homo sapiens, HEK-293 cell): Among the antidepressants that we tested, paroxetine, which is a serotonin selective re-uptake inhibitor based on animal data, was the most potent for the human serotonin transporter with a KD=0.13±0.01 nM. Some tricyclic antidepressants (clomipramine, imipramine and amitriptyline), as well as some other antidepressants (sertraline, fluoxetine, citalopram and fluvoxamine) and some of their metabolites (norfluoxetine, desmethylsertraline and desmethylcitalopram) were also very potent at the human serotonin transporter.
- desipramine (chemical) down-regulates the activity of SLC6A4 by chemical inhibition.
  Evidence (PMID 9400006; in vitro): In the SERT, the TCAs amitriptyline, nortriptyline, imipramine, desipramine and chloroimipramine were 4.5 to 10 times more potent (table 3) at the human SERT.in the SERT, the TCAs amitriptyline, nortriptyline, imipramine, desipramine and chloroimipramine were 4.5 to 10 times more potent (table 3) at the human SERT.Thus, amitriptyline, imipramine, nortriptyline and desipramine showed high affinity for the SERT, particularly the human version, and for the NET in which the secondary amines were more potent.
- dothiepin (chemical) down-regulates the activity of SLC6A4 by chemical inhibition.
  Evidence (PMID 9537821; Homo sapiens, HEK-293 cell): Among the antidepressants that we tested, paroxetine, which is a serotonin selective re-uptake inhibitor based on animal data, was the most potent for the human serotonin transporter with a KD=0.13±0.01 nM. Some tricyclic antidepressants (clomipramine, imipramine and amitriptyline), as well as some other antidepressants (sertraline, fluoxetine, citalopram and fluvoxamine) and some of their metabolites (norfluoxetine, desmethylsertraline and desmethylcitalopram) were also very potent at the human serotonin transporter.
- doxepin (chemical) down-regulates the activity of SLC6A4 by chemical inhibition.
  Evidence (PMID 9537821; Homo sapiens, HEK-293 cell): Among the antidepressants that we tested, paroxetine, which is a serotonin selective re-uptake inhibitor based on animal data, was the most potent for the human serotonin transporter with a KD=0.13±0.01 nM. Some tricyclic antidepressants (clomipramine, imipramine and amitriptyline), as well as some other antidepressants (sertraline, fluoxetine, citalopram and fluvoxamine) and some of their metabolites (norfluoxetine, desmethylsertraline and desmethylcitalopram) were also very potent at the human serotonin transporter.
- fluoxetine (chemical) down-regulates the activity of SLC6A4 by chemical inhibition.
  Evidence (PMID 9537821; Homo sapiens): Among the antidepressants that we tested, paroxetine, which is a serotonin selective re-uptake inhibitor based on animal data, was the most potent for the human serotonin transporter with a KD=0.13±0.01 nM. Some tricyclic antidepressants (clomipramine, imipramine and amitriptyline), as well as some other antidepressants (sertraline, fluoxetine, citalopram and fluvoxamine) and some of their metabolites (norfluoxetine, desmethylsertraline and desmethylcitalopram) were also very potent at the human serotonin transporter.
- levomilnacipran (chemical) down-regulates the activity of SLC6A4 by chemical inhibition.
  Evidence (PMID 18468895; Homo sapiens, HEK-293 cell): Studies on a series of milnacipran analogs containing a heteroaromatic group as potent norepinephrine and serotonin transporter inhibitors
- lofepramine (chemical) down-regulates the activity of SLC6A4 by chemical inhibition.
  Evidence (PMID 9537821; Homo sapiens): Among the antidepressants that we tested, paroxetine, which is a serotonin selective re-uptake inhibitor based on animal data, was the most potent for the human serotonin transporter with a KD=0.13±0.01 nM. Some tricyclic antidepressants (clomipramine, imipramine and amitriptyline), as well as some other antidepressants (sertraline, fluoxetine, citalopram and fluvoxamine) and some of their metabolites (norfluoxetine, desmethylsertraline and desmethylcitalopram) were also very potent at the human serotonin transporter.
- nefazodone (chemical) down-regulates the activity of SLC6A4 by chemical inhibition.
  Evidence (PMID 9871604; in vitro): Equilibrium dissociation constants KD for binding of (_+)-2 and (_+)-3 to hSERT, hNET, and hDAT are given in Table 2. Nefazodone has similar affinities at hSERT, hNET, and hDAT, but has low potency
- paroxetine (chemical) down-regulates the activity of SLC6A4 by chemical inhibition.
  Evidence (PMID 18487050; Homo sapiens, HEK-293 cell): For [3H]paroxetine, [3H]citalopram, [3H]nisoxetine, and [3H]WIN35,428 the following KD values were obtained on the human monoamine transporters hSERT, hNET, and hDAT by homologous competition experiments: 0.69 nM [3H]paroxetine, 4.46 nM [3H]citalopram, 6.77 nM [3H]nisoxetine, and 24.1 [3H]WIN35,428.
  Evidence (PMID 9537821; Homo sapiens, HEK-293 cell): Among the antidepressants that we tested, paroxetine, which is a serotonin selective re-uptake inhibitor based on animal data, was the most potent for the human serotonin transporter with a KD=0.13±0.01 nM. Some tricyclic antidepressants (clomipramine, imipramine and amitriptyline), as well as some other antidepressants (sertraline, fluoxetine, citalopram and fluvoxamine) and some of their metabolites (norfluoxetine, desmethylsertraline and desmethylcitalopram) were also very potent at the human serotonin transporter.
- protriptyline (chemical) down-regulates the activity of SLC6A4 by chemical inhibition.
  Evidence (PMID 9537821; Homo sapiens): Among the antidepressants that we tested, paroxetine, which is a serotonin selective re-uptake inhibitor based on animal data, was the most potent for the human serotonin transporter with a KD=0.13±0.01 nM. Some tricyclic antidepressants (clomipramine, imipramine and amitriptyline), as well as some other antidepressants (sertraline, fluoxetine, citalopram and fluvoxamine) and some of their metabolites (norfluoxetine, desmethylsertraline and desmethylcitalopram) were also very potent at the human serotonin transporter.
- trimipramine (chemical) down-regulates the activity of SLC6A4 by chemical inhibition.
  Evidence (PMID 9537821; Homo sapiens): Among the antidepressants that we tested, paroxetine, which is a serotonin selective re-uptake inhibitor based on animal data, was the most potent for the human serotonin transporter with a KD=0.13±0.01 nM. Some tricyclic antidepressants (clomipramine, imipramine and amitriptyline), as well as some other antidepressants (sertraline, fluoxetine, citalopram and fluvoxamine) and some of their metabolites (norfluoxetine, desmethylsertraline and desmethylcitalopram) were also very potent at the human serotonin transporter.
- venlafaxine (chemical) down-regulates the activity of SLC6A4 by chemical inhibition.
  Evidence (PMID 20378347; Homo sapiens): The cycloalkanol ethylamine scaffold was successfully utilized in the discovery and development of dual serotonin (5-HT)/norepinephrine (NE) reuptake inhibitors (SNRIs).1 Drugs such as venlafaxine (1) and duloxetine (2) possessing norepinephrine reuptake inhibition, either selectively or in combination with serotonin reuptake inhibition were approved for major depressive disorder (MDD).
- zotepine (chemical) down-regulates the activity of SLC6A4 by chemical inhibition.
  Evidence (PMID 20223878; Homo sapiens): These results collectively demonstrate that norZTP exerts more potent inhibitory action than ZTP on norepinephrine transporters both in vitro and in vivo, presumably accounting for its antidepressant-like effect and low EPS propensity.